BioModels MODEL1204280005: Sarma2012 - Interaction topologies of MAPK cascade (M1_K1_PSEQ)

Publication: PMID 22748295

Sarma2012 - Interaction topologies of MAPK cascade (M1_K1_PSEQ)
The paper presents the various interaction topologies between the kinases and phosphatases of MAPK cascade. They are represented as M1, M2, M3 and M4. The kinases of the cascades are MKKK, MKK and MK, and Phos1, Phos2 and Phos3 are phosphatases of the system. All three kinases in a M1 type network have specific phosphatases Phos1, Phos2 and Phos3 for the dephosphorylation process. In a M2 type system, kinases MKKK and MKK are dephosphorylated by Phos1 and MK is dephosphorylated by Phos2. The architecture of system like M3 is such that MKKK gets dephosphorylated by Phos1, whereas Phos2 dephosphorylates both MKK and MK. Finally, the MAPK cascade exhibiting more complex design of interaction such as M4 is such that MKKK and MKK are dephosphorylated by Phos1 whereas MKK and MK are dephosphorylated by Phos2. In addition, as it is plausible that the kinases can sequester their respective phosphatases by binding to them, this is considered in the design of the systems (PSEQ-sequestrated system; USEQ-Unsequestrated system). The robustness of different interaction designs of the systems is checked, considering both MichaelisMenten type kinetics (K1) and elementary mass action kinetics (K2). In the living systems, the MAPK cascade transmit both short and long duration signals where short duration signals trigger proliferation and long duration signals trigger cell differentiation. These signal variants are considered to interpret the systems behaviour. It is also tested how the robustness and signal response behaviour of K2 models are affected when K2 assumes quasi steady state (QSS). The combinations of the above variants resulted in 40 models (MODEL1204280001-40). All these 40 models are available from BioModels Database .
Models that correspond to type M4 with mass-action kinetics K2, in four condition 1) USEQ [ MODEL1204280020 - M4_K2_USEQ], 2) PSEQ [ MODEL1204280024 - M4_K2_PSEQ], 3) QSS_USEQ [ MODEL1204280036 - M4_K2_QSS_USEQ] and 4) QSS_PSEQ [ MODEL1204280040 - M4_K2_QSS_PSEQ] are available from the curated branch. The remaining 36 models can be accessed from the non-curated branch.
This model [ MODEL1204280005 - M1_K1_PSEQ] correspond to type M1 with MichaelisMenton type kinetics K1, in PSEQ (sequestrated ) condition. This model can accessed from the non-curated branch of BioModels Database .
This model is described in the article:
Different designs of kinase-phosphatase interactions and phosphatase sequestration shapes the robustness and signal flow in the MAPK cascade.
Sarma U, Ghosh I.
BMC Syst Biol. 2012 Jul 2;6(1):82.
Abstract:
ABSTRACT:
BACKGROUND: The three layer mitogen activated protein kinase (MAPK) signaling cascade exhibits different designs of interactions between its kinases and phosphatases. While the sequential interactions between the three kinases of the cascade are tightly preserved, the phosphatases of the cascade, such as MKP3 and PP2A, exhibit relatively diverse interactions with their substrate kinases. Additionally, the kinases of the MAPK cascade can also sequester their phosphatases. Thus, each topologically distinct interaction design of kinases and phosphatases could exhibit unique signal processing characteristics, and the presence of phosphatase sequestration may lead to further fine tuning of the propagated signal. RESULTS:
We have built four models of the MAPK cascade, each model with identical kinase-kinase interactions but unique kinases-phosphatases interactions. Our simulations unravelled that MAPK cascade's robustness to external perturbations is a function of nature of interaction between its kinases and phosphatases. The cascade's output robustness was enhanced when phosphatases were sequestrated by their target kinases. We uncovered a novel implicit/hidden negative feedback loop from the phosphatase MKP3 to its upstream kinase Raf-1, in a cascade resembling the B cell MAPK cascade. Notably, strength of the feedback loop was reciprocal to the strength of phosphatases' sequestration and stronger sequestration abolished the feedback loop completely. An experimental method to verify the presence of the feedback loop is also proposed. We further showed, when the models were activated by transient signal, memory (total time taken by the cascade output to reach its unstimulated level after removal of signal) of a cascade was determined by the specific designs of interaction among its kinases and phosphatases. CONCLUSIONS:
Differences in interaction designs among the kinases and phosphatases can differentially shape the robustness and signal response behaviour of the MAPK cascade and phosphatase sequestration dramatically enhances the robustness to perturbations in each of the cascade. An implicit negative feedback loop was uncovered from our analysis and we found that strength of the negative feedback loop is reciprocally related to the strength of phosphatase sequestration. Duration of output phosphorylation in response to a transient signal was also found to be determined by the individual cascade's kinase-phosphatase interaction design.

Compartments: compartment (size 1)

Species
- MKKK: symbol species_1; initial 300
- MKKK_P: symbol species_2; initial 0
- MKK: symbol species_3; initial 1200
- MKK_P: symbol species_4; initial 0
- MKK_PP: symbol species_5; initial 0
- MK: symbol species_6; initial 1200
- MK_P: symbol species_7; initial 0
- MK_PP: symbol species_8; initial 0
- P1: symbol species_9; initial 100
- P2: symbol species_10; initial 100
- P3: symbol species_11; initial 200
- Sig: symbol species_12; initial 10

Reactions
1. 1: MKKK => MKKK_P
   modifiers: Sig (raises the rate), MKKK
   rate = compartment_1 * function_1(species_1, parameter_1, k1, species_12)
   with k1 = 0.2
2. 2: MKKK_P => MKKK
   modifiers: P1 (raises the rate), MKKK, MKKK_P
   rate = compartment_1 * function_2(species_2, parameter_2, k2, species_9, species_1, parameter_3)
   with k2 = 0.01
3. 4: MKK_P => MKK_PP
   modifiers: MKKK_P (raises the rate), MKK (lowers the rate), MKK_P
   rate = compartment_1 * function_4(k4, species_2, species_4, parameter_7, species_3, parameter_6)
   with k4 = 0.1
4. 5: MKK_PP => MKK_P
   modifiers: MKK_P, MKK (lowers the rate), P2 (raises the rate), MKK_PP
   rate = compartment_1 * function_5(k5, species_5, parameter_8, species_4, species_3, species_10, parameter_9, parameter_4)
   with k5 = 0.1
5. 6: MKK_P => MKK
   modifiers: MKK_PP (lowers the rate), MKK, P2 (raises the rate), MKK_P
   rate = compartment_1 * function_6(k6, species_4, parameter_9, species_5, species_3, species_10, parameter_8, parameter_4)
   with k6 = 0.1
6. 7: MK => MK_P
   modifiers: MKK_PP (raises the rate), MK_P, MK
   rate = compartment_1 * function_7(k7, species_5, species_6, parameter_10, species_7, parameter_11)
   with k7 = 0.1
7. 8: MK_P => MK_PP
   modifiers: MKK_PP (raises the rate), MK (lowers the rate), MK_P
   rate = compartment_1 * function_8(k7, species_5, species_7, parameter_11, species_6, parameter_10)
   with k7 = 0.1
8. 9: MK_PP => MK_P
   modifiers: MK_P, MK (lowers the rate), P3 (raises the rate), MK_PP
   rate = compartment_1 * function_9(k9, species_8, parameter_12, species_7, species_6, species_11, parameter_13, parameter_5)
   with k9 = 0.1
9. 10: MK_P => MK
   modifiers: MK_PP (lowers the rate), MK, P3 (raises the rate), MK_P
   rate = compartment_1 * function_10(k10, species_7, parameter_13, species_8, species_6, species_11, parameter_12, parameter_5)
   with k10 = 0.1
10. 3: MKK => MKK_P
   modifiers: MKKK_P (raises the rate), MKK_P, MKK
   rate = compartment_1 * function_3(k3, species_2, species_3, parameter_6, species_4, parameter_7)
   with k3 = 0.1

Functions
- function_10(k10, MK_P, K10, MK_PP, MK, P3, K9, Kse3) = k10 * P3 * MK_P / K10 / (1 + MK / K9 + MK_P / K10 + MK_PP / Kse3)
- function_1(MKKK, K1, k1, Sig) = k1 * Sig * MKKK / (K1 + MKKK)
- function_2(MKKK_P, K2, k2, P1, MKKK, Kse1) = k2 * P1 * MKKK_P / K2 / (1 + MKKK_P / K2 + MKKK / Kse1)
- function_3(k3, MKKK_P, MKK, K3, MKK_P, K4) = k3 * MKKK_P * MKK / K3 / (1 + MKK / K3 + MKK_P / K4)
- function_4(k4, MKKK_P, MKK_P, K4, MKK, K3) = k4 * MKKK_P * MKK_P / K4 / (1 + MKK / K3 + MKK_P / K4)
- function_5(k5, MKK_PP, K5, MKK_P, MKK, P2, K6, Kse2) = k5 * P2 * MKK_PP / K5 / (1 + MKK_PP / K5 + MKK_P / K6 + MKK / Kse2)
- function_6(k6, MKK_P, K6, MKK_PP, MKK, P2, K5, Kse2) = k6 * P2 * MKK_P / K6 / (1 + MKK_PP / K5 + MKK_P / K6 + MKK / Kse2)
- function_7(k7, MKK_PP, MK, K7, MK_P, K8) = k7 * MKK_PP * MK / K7 / (1 + MK / K7 + MK_P / K8)
- function_8(k7, MKK_PP, MK_P, K8, MK, K7) = k7 * MKK_PP * MK_P / K8 / (1 + MK / K7 + MK_P / K8)
- function_9(k9, MK_PP, K9, MK_P, MK, P3, K10, Kse3) = k9 * P3 * MK_PP / K9 / (1 + MK / K9 + MK_P / K10 + MK_PP / Kse3)

Parameters
parameter_1 (K1) = 30; parameter_2 (K2) = 30; parameter_3 (Kse1) = 30; parameter_4 (Kse2) = 30; parameter_5 (Kse3) = 30; parameter_6 (K3) = 30; parameter_7 (K4) = 30; parameter_8 (K5) = 30; parameter_9 (K6) = 30; parameter_10 (K7) = 30; parameter_11 (K8) = 30; parameter_12 (K9) = 30
parameter_13 (K10) = 30